A KEGG ortholog group

Pathways:
* Two-component system (map02020)
* Cell cycle - Caulobacter (map04112)

Functional classification:
* KEGG Orthology (KO) > Brite Hierarchies > Protein families: metabolism > Protein kinases
* KEGG Orthology (KO) > Brite Hierarchies > Protein families: signaling and cellular processes > Two-component system
* Enzymes > 2. Transferases > 2.7  Transferring phosphorus-containing groups > 2.7.13  Protein-histidine kinases > 2.7.13.3  histidine kinase
* Protein kinases > Histidine kinases > Cell cycle family [OT]
* Two-component system > Cell cycle family > CckA-CtrA/CpdR (cell cycle control)

Name of this ortholog: two-component system, cell cycle sensor histidine kinase and response regulator CckA
KEGG ortholog K13587
Symbol: cckA
EC: 2.7.13.3

Cross-references:
* COG: COG0642 COG0784
* GO: 0000155 0000156

References:
* Iniesta AA et al. Cell pole-specific activation of a critical bacterial cell cycle kinase. Proc Natl Acad Sci U S A 107:7012-7 (2010) doi:10.1073/pnas.1001767107
* Jenal U. The role of proteolysis in the Caulobacter crescentus cell cycle and development. Res Microbiol 160:687-95 (2009) PMID:19781638 [Caulobacter]
